Signaling through Lrg1, Rho1 and Pkc1 Governs Candida albicans Morphogenesis in Response to Diverse Cues
Signaling through Lrg1, Rho1 and Pkc1 Governs Candida albicans Morphogenesis in Response to Diverse Cues. Jinglin L. Xie, et al. PLoS Genet. 2016 Oct;12(10):e1006405. PMC5082861, F8

The Ras1-cAMP-PKA signaling cascade is a known master regulator of C. albicans filamentous growth. The Rho1-Pkc1 cell wall integrity pathway is previously reported as a key modulator of cell wall integrity through activation of a MAPK cascade that terminates with Mkc1. Key proteins involved in both signaling cascades are depicted along with black arrows showing connections between these regulators. Our work identifies a novel role for Pkc1 in governing C. albicans morphogenesis by directly or indirectly regulating Cyr1 function (red dashed arrow) and through distinct effector(s) remain to be identified (red dashed arrow).

Candidate Homo sapiens genes, from OCR of the figure and alias matching: PRKAR2B, PRKACA, PRKACB, PRKAR2A, PRKAR1A, PRKAR1B, CDC25C, CDC25B, PRKACG, LRG1, CDC25A
